Pathway: gluconeogenesis
Organism: Bacillus subtilis (strain 168)

Class: Carbohydrate biosynthesis

Member: Fructose-1,6-bisphosphatase class 3, gene fbp (BSU40190), UniProt Q45597, EC 3.1.3.11
  beta-D-fructose 1,6-bisphosphate + H2O = beta-D-fructose 6-phosphate + phosphate [RHEA:11064] PMID:221467
  Cofactors: Mn(2+)
  Regulation: Activated by phosphoenolpyruvate (PEP) and by high concentrations of monovalent cations, NH(4)(+) being most effective. Is inhibited by two types of compounds which apparently act on the enzyme at different sites. The first group consists of nucleoside monophosphates (most effective are AMP and dAMP), phosphorylated coenzymes, and denatured DNA and RNA, whose inhibition is competed by PEP. The second group, whose inhibition is not competed by PEP, consists of highly phosphorylated nucleotides (pppGpp and pppApp are most effective), nucleoside di- and triphosphates, and PPi.
Member: Glyceraldehyde-3-phosphate dehydrogenase 2, gene gapB (BSU29020), UniProt O34425, EC 1.2.1.59
  D-glyceraldehyde 3-phosphate + phosphate + NADP(+) = (2R)-3-phospho-glyceroyl phosphate + NADPH + H(+) [RHEA:10296] PMID:10799476
  D-glyceraldehyde 3-phosphate + phosphate + NAD(+) = (2R)-3-phospho-glyceroyl phosphate + NADH + H(+) [RHEA:10300] PMID:10799476
  Location: Cytoplasm
  Evidence for the pathway: experimental (PMID:10799476)
Member: Fructose-1,6-bisphosphatase class 2, gene glpX (BSU37090), UniProt Q03224, EC 3.1.3.11
  beta-D-fructose 1,6-bisphosphate + H2O = beta-D-fructose 6-phosphate + phosphate [RHEA:11064] PMID:19270101
  Cofactors: Mn(2+)
  Regulation: Inhibited by phosphoenolpyruvate (PEP).
  Location: Cytoplasm
Member: Phosphoenolpyruvate carboxykinase (ATP), gene pckA (BSU30560), UniProt P54418, EC 4.1.1.49
  oxaloacetate + ATP = phosphoenolpyruvate + ADP + CO2 [RHEA:18617]
  Cofactors: Mn(2+)
  Location: Cytoplasm
  Evidence for the pathway: by sequence model
Member: Glucose-6-phosphate isomerase, gene pgi (BSU31350), UniProt P80860, EC 5.3.1.9
  alpha-D-glucose 6-phosphate = beta-D-fructose 6-phosphate [RHEA:11816]
  Location: Cytoplasm
  Function: Catalyzes the reversible isomerization of glucose-6-phosphate to fructose-6-phosphate.
  Evidence for the pathway: by sequence model
Member: Probable L-serine dehydratase, alpha chain, gene sdaAA (BSU15860), UniProt O34607, EC 4.3.1.17
  L-serine = pyruvate + NH4(+) [RHEA:19169]
  Cofactors: [4Fe-4S] cluster
Member: Probable L-serine dehydratase, beta chain, gene sdaAB (BSU15850), UniProt O34635, EC 4.3.1.17
  L-serine = pyruvate + NH4(+) [RHEA:19169]
  Cofactors: [4Fe-4S] cluster
Member: Triosephosphate isomerase, gene tpiA (BSU33920), UniProt P27876, EC 5.3.1.1
  D-glyceraldehyde 3-phosphate = dihydroxyacetone phosphate [RHEA:18585]
  Location: Cytoplasm
  Function: Involved in the gluconeogenesis. Catalyzes stereospecifically the conversion of dihydroxyacetone phosphate (DHAP) to D-glyceraldehyde-3-phosphate (G3P).
  Evidence for the pathway: by sequence model
